EC 3.4.21.4: trypsin (BRENDA) (part 11 of 19)
Reaction: preferential cleavage: Arg-/-, Lys-/-

KM (continued):
- 0.25 mM for Nalpha-p-tosyl-L-Arg methyl ester (pH 8.0, 30°C); Thunnus tonggol [Klomklao 2006a]
- 0.26 mM for benzoyl-L-arginine-p-nitroanilide (at 25°C); Bos taurus [Toyota 2007]
- 0.27 mM for benzoyl-L-arginine-p-nitroanilide (at 15°C); Bos taurus [Toyota 2007]
- 0.285 mM for factor Xa (mutant Y172S/Y217E/P222K/Y224K/P225Y, pH 8.0, 25°C); Streptomyces griseus [Page 2006]
- 0.31 mM for succinyl-Ala-Ala-Pro-Leu-7-amido-4-methylcoumarin (pH 8.0, 37°C, wild-type enzyme); Rattus norvegicus [Pal 2004]
- 0.328 mM for alpha-N-p-tosyl-L-arginine methyl ester (pH 8.5, 60°C); Lutjanus vitta [Khantaphant 2010]
- 0.33 mM for N-alpha-p-tosyl-L-arginine methyl ester (trypsin A, at pH 8.0 and 30°C); Thunnus albacares [Klomklao 2006b]
- 0.346 mM for Z-Gly-Pro-Arg-p-nitroanilide (mutant enzyme R193G/G184A, in 20 mM Tricine,10 mM CaCl2, at pH 8.0 and 20°C); Homo sapiens [Gombos 2008]
- 0.361 mM for acetyl-Ala-Val-(L-alpha-aminobutyryl)-Pro-Phe(p-CN)-4-nitroanilide; Bos taurus [Lesner 2001]
- 0.384 mM for acetyl-Ala-Val-(L-alpha-aminobutyryl)-Pro-Phe(p-NH2)-4-nitroanilide; Bos taurus [Lesner 2001]
- 0.387 mM for N-benzoyl-DL-arginine 4-nitroanilide (pH 8.5, 25°C); Mustelus mustelus [Bougatef 2010]
- 0.43 mM for benzoyl-Arg-p-nitroanilide (at 25°C); Bos taurus [Asgeirsson 2006]
- 0.44 mM for benzoyl-L-arginine-p-nitroanilide (at 35°C); Bos taurus [Toyota 2007]
- 0.485 mM for Glu-Gly-Arg-4-nitroanilide (pH 7.4, 25°C); Homo sapiens [Mitsudo 2003]
- 0.507 mM for N-benzoyl-DL-arginine 4-nitroanilide (pH 8.5, 60°C); Lutjanus vitta [Khantaphant 2010]
- 0.55 mM for N-alpha-benzoyl-L-Arg-p-nitroanilide (recombinant enzyme, in 100 mM Tris-HCl, pH 8.0 at 25°C); Saccharopolyspora erythraea [Kiser 2009]
- 0.619 mM for Nalpha-benzoyl-DL-Arg-p-nitroanilide (anionic trypsin); Gallus gallus [Guyonnet 1999]
- 0.68 mM for N-alpha-benzoyl-L-Lys-4-nitroanilide (recombinant enzyme, in 100 mM Tris-HCl, pH 8.0 at 25°C); Saccharopolyspora erythraea [Kiser 2009]
- 0.78 mM for succinyl-Ala-Ala-Pro-Phe-7-amido-4-methylcoumarin (pH 8.0, 37°C, wild-type enzyme); Rattus norvegicus [Pal 2004]
- 0.839 mM for succinyl-Ala-Ala-Pro-Lys-p-nitroanilide (wild-type enzyme, pH 7); Rattus norvegicus [Chobert 1998]
- 0.88 mM for N-benzoyl-L-arginine-p-nitroanilide (in 67 mM sodium phosphate buffer, pH 7.6, at 25°C); Bos taurus [Treetharnmathurot 2008]
- 0.99 mM for Nalpha-benzoyl-DL-Arg-p-nitroanilide (anionic enzyme); Canis lupus familiaris [Ohlsson 1973]
- 1.12 mM for Nalpha-benzoyl-DL-Arg-p-nitroanilide (anionic enzyme); Canis lupus familiaris [Ohlsson 1973]
- 1.26 mM for N-alpha-benzoyl-L-arginine ethyl ester (in 20 mM TBS (pH 7.6) for 10 min at 25°C, in the absence of sugars or glycoproteins); Sus scrofa [Takekawa 2006]
- 1.53 mM for tosyl-Arg methyl ester (enzyme immobilized on Sepharose 4B-KT); Cambarus affinis [Kleine 1976]
- 1.6 mM for benzyloxycarbonyl-Lys p-nitrophenyl ester (gamma-trypsin); Bos taurus [Foucault 1974]
- 2.1 mM for Benzyloxycarbonyl-Lys-thiobenzyl ester (mutant D189H); Rattus norvegicus [Willett 1995]
- 2.5 mM for tosyl-Arg methyl ester (enzyme immobilized on porous glass loaded with isothiocyanate); Cambarus affinis [Kleine 1976]
- 2.7 mM for N-alpha-benzoyl-L-arginine 4-nitroanilide (pH 8.3, 25°C, recombinant enzyme from Zea may); Bos taurus [Woodard 2003]
- 2.81 mM for N-alpha-benzoyl-L-arginine ethyl ester (in 20 mM TBS (pH 7.6) for 10 min at 25°C, in the presence of 0.2 M methyl-alpha-D-galactoside); Sus scrofa [Takekawa 2006]
- 21 mM for p-nitrophenyl acetate; Bos taurus [Tanizawa 1987]
- 22 mM for N-benzyloxycarbonyl-L-lysine benzyl ester (gamma-trypsin); Bos taurus [Foucault 1974]
- 3 mM for benzoyl-DL-Arg-p-nitroanilide (in 10 mM Tris, 20 mM CaCl2, pH 7.4, at 37°C); Homo sapiens [Chen 2009]
- 3.2 mM for N-alpha-benzoyl-L-arginine 4-nitroanilide (pH 8.3, 25°C, native bovine trypsin); Bos taurus [Woodard 2003]
- 3.2 mM for N-alpha-benzoyl-L-arginine ethyl ester (in 20 mM TBS (pH 7.6) for 10 min at 25°C, in the presence of 0.2 M methyl-alpha-D-mannoside); Sus scrofa [Takekawa 2006]
- 32 mM for N-alpha-benzoyl-L-Arg ethyl ester (enzyme with O-carboxymethyl-poly-beta-cyclodextrin attached to surface, pH 8.0, 25°C); Bos taurus [Villalonga 2005]
- 35.5 mM for N-alpha-benzoyl-L-Arg ethyl ester (wild-type, pH 8.0, 25°C); Bos taurus [Villalonga 2005]
- 5.7 mM for N-alpha-benzoyl-L-Lys-4-nitroanilide (recombinant enzyme, in 100 mM Tris-HCl, pH 8.0 at 25°C); Sus scrofa [Kiser 2009]
- 6.2 mM for tosyl-Arg methyl ester (enzyme immobilized on Sepharose 4B-KT); Cambarus affinis [Kleine 1976]
- 7.06 mM for N-alpha-benzoyl-L-Arg-p-nitroanilide (recombinant enzyme, in 100 mM Tris-HCl, pH 8.0 at 25°C); Sus scrofa [Kiser 2009]

kcat:
- influence of pH-value on turnover number of wild-type and mutant enzymes; Rattus norvegicus [Chobert 1998]
- the mutations C191A and C220A decrease the activity of trypsin by 20-200fold as measured by the ratio of turnover number to Km-value for the hydrolysis of amide substrates, ester hydrolysis is decreased by less than 10fold; Rattus norvegicus [Wang 1997]
- 0.00004 s-1 for o-aminobenzoyl-AGDRGAGQ-(2,4-dinitrophenyl-ethylene diamine) (at 30°C in 100 mM Tris-HCl buffer pH 8.5); Tenebrio molitor [Lopes 2006]
- 0.00004 s-1 for o-aminobenzoyl-AGERGAGQ-(2,4-dinitrophenyl-ethylene diamine) (at 30°C in 100 mM Tris-HCl buffer pH 8.5); Tenebrio molitor [Lopes 2006]
- 0.00004 s-1 for o-aminobenzoyl-AGGKGAGQ-(2,4-dinitrophenyl-ethylene diamine) (at 30°C in 100 mM Tris-HCl buffer pH 8.5); Tenebrio molitor [Lopes 2006]
- 0.00011 s-1 for o-aminobenzoyl-AGGRGAGQ-(2,4-dinitrophenyl-ethylene diamine) (at 30°C in 100 mM Tris-HCl buffer pH 8.5); Tenebrio molitor [Lopes 2006]
- 0.00011 s-1 for o-aminobenzoyl-AGSRGAGQ-(2,4-dinitrophenyl-ethylene diamine) (at 30°C in 100 mM Tris-HCl buffer pH 8.5); Tenebrio molitor [Lopes 2006]
- 0.00011 s-1 for o-aminobenzoyl-AGTRGAGQ-(2,4-dinitrophenyl-ethylene diamine) (at 30°C in 100 mM Tris-HCl buffer pH 8.5); Tenebrio molitor [Lopes 2006]
- 0.00013 s-1 for o-aminobenzoyl-AGGRGEGQ-(2,4-dinitrophenyl-ethylene diamine) (at 30°C in 100 mM Tris-HCl buffer pH 8.5); Periplaneta americana [Lopes 2006]
- 0.00014 s-1 for o-aminobenzoyl-AGGRGDGQ-(2,4-dinitrophenyl-ethylene diamine) (at 30°C in 100 mM Tris-HCl buffer pH 8.5); Periplaneta americana [Lopes 2006]
- 0.00014 s-1 for o-aminobenzoyl-AGQRGAGQ-(2,4-dinitrophenyl-ethylene diamine) (at 30°C in 100 mM Tris-HCl buffer pH 8.5); Tenebrio molitor [Lopes 2006]
- 0.00015 s-1 for o-aminobenzoyl-AGGRGQGQ-(2,4-dinitrophenyl-ethylene diamine) (at 30°C in 100 mM Tris-HCl buffer pH 8.5); Periplaneta americana [Lopes 2006]
- 0.00015 s-1 for o-aminobenzoyl-AGMRGAGQ-(2,4-dinitrophenyl-ethylene diamine) (at 30°C in 100 mM Tris-HCl buffer pH 8.5); Tenebrio molitor [Lopes 2006]
- 0.00015 s-1 for o-aminobenzoyl-AGVRGAGQ-(2,4-dinitrophenyl-ethylene diamine) (at 30°C in 100 mM Tris-HCl buffer pH 8.5); Tenebrio molitor [Lopes 2006]
- 0.000167 s-1 for succinyl-Ala-Ala-Pro-Leu-7-amido-4-methylcoumarin (pH 8.0, 37°C, wild-type enzyme); Rattus norvegicus [Pal 2004]
- 0.000167 s-1 for succinyl-Ala-Ala-Pro-Trp-7-amido-4-methylcoumarin (pH 8.0, 37°C, mutant enzyme D189S/DELTA223); Rattus norvegicus [Pal 2004]
- 0.00017 s-1 for o-aminobenzoyl-AGLRGAGQ-(2,4-dinitrophenyl-ethylene diamine) (at 30°C in 100 mM Tris-HCl buffer pH 8.5); Tenebrio molitor [Lopes 2006]
- 0.00017 s-1 for o-aminobenzoyl-AGNRGAGQ-(2,4-dinitrophenyl-ethylene diamine) (at 30°C in 100 mM Tris-HCl buffer pH 8.5); Tenebrio molitor [Lopes 2006]
- 0.00022 s-1 for o-aminobenzoyl-AGARGAGQ-(2,4-dinitrophenyl-ethylene diamine) (at 30°C in 100 mM Tris-HCl buffer pH 8.5); Tenebrio molitor [Lopes 2006]
- 0.00022 s-1 for o-aminobenzoyl-AGFRGAGQ-(2,4-dinitrophenyl-ethylene diamine) (at 30°C in 100 mM Tris-HCl buffer pH 8.5); Tenebrio molitor [Lopes 2006]
- 0.00022 s-1 for o-aminobenzoyl-AGIRGAGQ-(2,4-dinitrophenyl-ethylene diamine) (at 30°C in 100 mM Tris-HCl buffer pH 8.5); Tenebrio molitor [Lopes 2006]
- 0.00022 s-1 for o-aminobenzoyl-AGYRGAGQ-(2,4-dinitrophenyl-ethylene diamine) (at 30°C in 100 mM Tris-HCl buffer pH 8.5); Tenebrio molitor [Lopes 2006]
- 0.00027 s-1 for o-aminobenzoyl-AGGRGNGQ-(2,4-dinitrophenyl-ethylene diamine) (at 30°C in 100 mM Tris-HCl buffer pH 8.5); Periplaneta americana [Lopes 2006]
- 0.00027 s-1 for o-aminobenzoyl-AGHRGAGQ-(2,4-dinitrophenyl-ethylene diamine) (at 30°C in 100 mM Tris-HCl buffer pH 8.5); Tenebrio molitor [Lopes 2006]
- 0.00029 s-1 for o-aminobenzoyl-AGGRGGGQ-(2,4-dinitrophenyl-ethylene diamine) (at 30°C in 100 mM Tris-HCl buffer pH 8.5); Periplaneta americana [Lopes 2006]
- 0.00034 s-1 for o-aminobenzoyl-AGGRGSGQ-(2,4-dinitrophenyl-ethylene diamine) (at 30°C in 100 mM Tris-HCl buffer pH 8.5); Periplaneta americana [Lopes 2006]
- 0.00043 s-1 for o-aminobenzoyl-AGGRGKGQ-(2,4-dinitrophenyl-ethylene diamine) (at 30°C in 100 mM Tris-HCl buffer pH 8.5); Periplaneta americana [Lopes 2006]
- 0.00063 s-1 for o-aminobenzoyl-AGGRGHGQ-(2,4-dinitrophenyl-ethylene diamine) (at 30°C in 100 mM Tris-HCl buffer pH 8.5); Periplaneta americana [Lopes 2006]
- 0.00063 s-1 for o-aminobenzoyl-AGGRGMGQ-(2,4-dinitrophenyl-ethylene diamine) (at 30°C in 100 mM Tris-HCl buffer pH 8.5); Periplaneta americana [Lopes 2006]
- 0.00067 s-1 for succinyl-Ala-Ala-Pro-Tyr-7-amido-4-methylcoumarin (pH 8.0, 37°C, wild-type enzyme); Rattus norvegicus [Pal 2004]
- 0.00068 s-1 for o-aminobenzoyl-AGGRGLGQ-(2,4-dinitrophenyl-ethylene diamine) (at 30°C in 100 mM Tris-HCl buffer pH 8.5); Periplaneta americana [Lopes 2006]
- 0.0007 s-1 for o-aminobenzoyl-AGGRGIGQ-(2,4-dinitrophenyl-ethylene diamine) (at 30°C in 100 mM Tris-HCl buffer pH 8.5); Periplaneta americana [Lopes 2006]
- 0.0007 s-1 for o-aminobenzoyl-AGGRGTGQ-(2,4-dinitrophenyl-ethylene diamine) (at 30°C in 100 mM Tris-HCl buffer pH 8.5); Periplaneta americana [Lopes 2006]
- 0.00072 s-1 for o-aminobenzoyl-AGKRGAGQ-(2,4-dinitrophenyl-ethylene diamine) (at 30°C in 100 mM Tris-HCl buffer pH 8.5); Tenebrio molitor [Lopes 2006]
- 0.00078 s-1 for o-aminobenzoyl-AGGRGVGQ-(2,4-dinitrophenyl-ethylene diamine) (at 30°C in 100 mM Tris-HCl buffer pH 8.5); Periplaneta americana [Lopes 2006]
- 0.0014 s-1 for o-aminobenzoyl-ADGRGAGQ-(2,4-dinitrophenyl-ethylene diamine) (at 30°C in 100 mM Tris-HCl buffer pH 8.5); Tenebrio molitor [Lopes 2006]
- 0.00145 s-1 for o-aminobenzoyl-AGGRGYGQ-(2,4-dinitrophenyl-ethylene diamine) (at 30°C in 100 mM Tris-HCl buffer pH 8.5); Periplaneta americana [Lopes 2006]
- 0.00167 s-1 for succinyl-Ala-Ala-Pro-Arg-7-amido-4-methylcoumarin (pH 8.0, 37°C, mutant enzyme D189S/DELTA223); Rattus norvegicus [Pal 2004]
- 0.00217 s-1 for succinyl-Ala-Ala-Pro-Leu-7-amido-4-methylcoumarin (pH 8.0, 37°C, mutant enzyme D189S/DELTA223); Rattus norvegicus [Pal 2004]
- 0.0034 s-1 for o-aminobenzoyl-AGGRGFGQ-(2,4-dinitrophenyl-ethylene diamine) (at 30°C in 100 mM Tris-HCl buffer pH 8.5); Periplaneta americana [Lopes 2006]
- 0.004 s-1 for o-aminobenzoyl-AHGRGAGQ-(2,4-dinitrophenyl-ethylene diamine) (at 30°C in 100 mM Tris-HCl buffer pH 8.5); Tenebrio molitor [Lopes 2006]
- 0.004 s-1 for succinyl-Ala-Ala-Pro-Lys-7-amido-4-methylcoumarin (pH 8.0, 37°C, mutant enzyme D189S/DELTA223); Rattus norvegicus [Pal 2004]
- 0.004 s-1 for succinyl-Ala-Ala-Pro-Phe-7-amido-4-methylcoumarin (pH 8.0, 37°C, mutant enzyme D189S/DELTA223); Rattus norvegicus [Pal 2004]
- 0.0043 s-1 for o-aminobenzoyl-ANGRGAGQ-(2,4-dinitrophenyl-ethylene diamine) (at 30°C in 100 mM Tris-HCl buffer pH 8.5); Tenebrio molitor [Lopes 2006]
- 0.0045 s-1 for o-aminobenzoyl-AEGRGAGQ-(2,4-dinitrophenyl-ethylene diamine) (at 30°C in 100 mM Tris-HCl buffer pH 8.5); Tenebrio molitor [Lopes 2006]
- 0.0047 s-1 for o-aminobenzoyl-AVGRGAGQ-(2,4-dinitrophenyl-ethylene diamine) (at 30°C in 100 mM Tris-HCl buffer pH 8.5); Tenebrio molitor [Lopes 2006]
- 0.0048 s-1 for o-aminobenzoyl-AIGRGAGQ-(2,4-dinitrophenyl-ethylene diamine) (at 30°C in 100 mM Tris-HCl buffer pH 8.5); Tenebrio molitor [Lopes 2006]
- 0.005 s-1 for o-aminobenzoyl-AMGRGAGQ-(2,4-dinitrophenyl-ethylene diamine) (at 30°C in 100 mM Tris-HCl buffer pH 8.5); Tenebrio molitor [Lopes 2006]
- 0.005 s-1 for o-aminobenzoyl-ASGRGAGQ-(2,4-dinitrophenyl-ethylene diamine) (at 30°C in 100 mM Tris-HCl buffer pH 8.5); Tenebrio molitor [Lopes 2006]
- 0.005 s-1 for o-aminobenzoyl-AYGRGAGQ-(2,4-dinitrophenyl-ethylene diamine) (at 30°C in 100 mM Tris-HCl buffer pH 8.5); Tenebrio molitor [Lopes 2006]
- 0.0052 s-1 for o-aminobenzoyl-ALGRGAGQ-(2,4-dinitrophenyl-ethylene diamine) (at 30°C in 100 mM Tris-HCl buffer pH 8.5); Tenebrio molitor [Lopes 2006]
- 0.0055 s-1 for o-aminobenzoyl-AKGRGAGQ-(2,4-dinitrophenyl-ethylene diamine) (at 30°C in 100 mM Tris-HCl buffer pH 8.5); Tenebrio molitor [Lopes 2006]
- 0.006 s-1 for o-aminobenzoyl-ATGRGAGQ-(2,4-dinitrophenyl-ethylene diamine) (at 30°C in 100 mM Tris-HCl buffer pH 8.5); Tenebrio molitor [Lopes 2006]
- 0.0063 s-1 for succinyl-Ala-Ala-Pro-Phe-7-amido-4-methylcoumarin (pH 8.0, 37°C, wild-type enzyme); Rattus norvegicus [Pal 2004]
- 0.0067 s-1 for o-aminobenzoyl-AAGRGAGQ-(2,4-dinitrophenyl-ethylene diamine) (at 30°C in 100 mM Tris-HCl buffer pH 8.5); Tenebrio molitor [Lopes 2006]
- 0.0068 s-1 for o-aminobenzoyl-AQGRGAGQ-(2,4-dinitrophenyl-ethylene diamine) (at 30°C in 100 mM Tris-HCl buffer pH 8.5); Tenebrio molitor [Lopes 2006]
- 0.0072 s-1 for o-aminobenzoyl-AFGRGAGQ-(2,4-dinitrophenyl-ethylene diamine) (at 30°C in 100 mM Tris-HCl buffer pH 8.5); Tenebrio molitor [Lopes 2006]
- 0.01 s-1 for benzyloxycarbonyl-Gly-Pro-Arg-p-nitroanilide (at 25°C); Gadus morhua [Asgeirsson 2006]
- 0.013 s-1 for Nalpha-benzyloxycarbonyl-Lys-p-nitrophenyl ester (without addition of methanol); Bos taurus [Compton 1986]
- 0.013 s-1 for o-aminobenzoyl-ADGRGAGQ-(2,4-dinitrophenyl-ethylene diamine) (at 30°C in 100 mM Tris-HCl buffer pH 8.5); Musca domestica [Lopes 2006]
- 0.013 s-1 for o-aminobenzoyl-ASGRGAGQ-(2,4-dinitrophenyl-ethylene diamine) (at 30°C in 100 mM Tris-HCl buffer pH 8.5); Musca domestica [Lopes 2006]
- 0.013 s-1 for o-aminobenzoyl-AYGRGAGQ-(2,4-dinitrophenyl-ethylene diamine) (at 30°C in 100 mM Tris-HCl buffer pH 8.5); Musca domestica [Lopes 2006]
- 0.03 s-1 for o-aminobenzoyl-AGDRGAGQ-(2,4-dinitrophenyl-ethylene diamine) (at 30°C in 100 mM Tris-HCl buffer pH 8.5); Musca domestica [Lopes 2006]
- 0.04-1.97 s-1 for tosyl-Gly-Pro-Lys-7-amido-4-methylcoumarin (pH 7.6, mutant enzyme T190P); Streptomyces griseus [Page 2003]
- 0.043 s-1 for Nalpha-benzyloxycarbonyl-Lys-p-nitrophenyl ester (in presence of 10% methanol); Bos taurus [Compton 1986]
- 0.052 s-1 for Nalpha-benzyloxycarbonyl-Lys-p-nitrophenyl ester (in presence of 20% methanol); Bos taurus [Compton 1986]
- 0.064 s-1 for o-aminobenzoyl-AEGRGAGQ-(2,4-dinitrophenyl-ethylene diamine) (at 30°C in 100 mM Tris-HCl buffer pH 8.5); Diatraea saccharalis [Lopes 2006]
- 0.07 s-1 for Nalpha-benzyloxycarbonyl-Lys-p-nitrophenyl ester (in presence of 30% methanol); Bos taurus [Compton 1986]
- 0.08 s-1 for o-aminobenzoyl-AEGRGAGQ-(2,4-dinitrophenyl-ethylene diamine) (at 30°C in 100 mM Tris-HCl buffer pH 8.5); Musca domestica [Lopes 2006]
- 0.08 s-1 for o-aminobenzoyl-AGHRGAGQ-(2,4-dinitrophenyl-ethylene diamine) (at 30°C in 100 mM Tris-HCl buffer pH 8.5); Musca domestica [Lopes 2006]
- 0.08 s-1 for o-aminobenzoyl-AGNRGAGQ-(2,4-dinitrophenyl-ethylene diamine) (at 30°C in 100 mM Tris-HCl buffer pH 8.5); Musca domestica [Lopes 2006]
- 0.08 s-1 for succinyl-Ala-Ala-Pro-Tyr-7-amido-4-methylcoumarin (pH 8.0, 37°C, mutant enzyme D189S/DELTA223); Rattus norvegicus [Pal 2004]
- 0.09 s-1 for o-aminobenzoyl-AGERGAGQ-(2,4-dinitrophenyl-ethylene diamine) (at 30°C in 100 mM Tris-HCl buffer pH 8.5); Musca domestica [Lopes 2006]
- 0.1 s-1 for Abz-RPFK-EDDnp (pH 8.0, 25°C); Colossoma macropomum [Marcuschi 2010]
- 0.12 s-1 for o-aminobenzoyl-ALGRGAGQ-(2,4-dinitrophenyl-ethylene diamine) (at 30°C in 100 mM Tris-HCl buffer pH 8.5); Musca domestica [Lopes 2006]
- 0.13 s-1 for Nalpha-benzyloxycarbonyl-Lys-p-nitrophenyl ester (in presence of 50% methanol); Bos taurus [Compton 1986]
- 0.13 s-1 for o-aminobenzoyl-AGTRGAGQ-(2,4-dinitrophenyl-ethylene diamine) (at 30°C in 100 mM Tris-HCl buffer pH 8.5); Musca domestica [Lopes 2006]
- 0.14 s-1 for Insulin (pH 8.0, 37°C); Bos taurus [Gardner 2013]
- 0.14 s-1 for M-insulin (pH 8.0, 37°C); Bos taurus [Gardner 2013]
- 0.16 s-1 for o-aminobenzoyl-AGSRGAGQ-(2,4-dinitrophenyl-ethylene diamine) (at 30°C in 100 mM Tris-HCl buffer pH 8.5); Musca domestica [Lopes 2006]
- 0.17 s-1 for o-aminobenzoyl-AKGRGAGQ-(2,4-dinitrophenyl-ethylene diamine) (at 30°C in 100 mM Tris-HCl buffer pH 8.5); Musca domestica [Lopes 2006]
- 0.19 s-1 for o-aminobenzoyl-AQGRGAGQ-(2,4-dinitrophenyl-ethylene diamine) (at 30°C in 100 mM Tris-HCl buffer pH 8.5); Musca domestica [Lopes 2006]
- 0.22 s-1 for o-aminobenzoyl-AMGRGAGQ-(2,4-dinitrophenyl-ethylene diamine) (at 30°C in 100 mM Tris-HCl buffer pH 8.5); Musca domestica [Lopes 2006]
- 0.24 s-1 for benzoyl-Arg ethyl ester (gamma-trypsin); Bos taurus [Foucault 1974]
- 0.25 s-1 for benzoyl-DL-Arg-7-amido-4-methylcoumarin (in 10 mM Tris, 20 mM CaCl2, pH 7.4, at 37°C); Homo sapiens [Chen 2009]
- 0.26 s-1 for enhanced green fluorescent protein-T1 (in 10 mM Tris, 20 mM CaCl2, pH 7.4, at 37°C); Homo sapiens [Chen 2009]
- 0.26 s-1 for o-aminobenzoyl-AGLRGAGQ-(2,4-dinitrophenyl-ethylene diamine) (at 30°C in 100 mM Tris-HCl buffer pH 8.5); Musca domestica [Lopes 2006]
- 0.26 s-1 for o-aminobenzoyl-AIGRGAGQ-(2,4-dinitrophenyl-ethylene diamine) (at 30°C in 100 mM Tris-HCl buffer pH 8.5); Musca domestica [Lopes 2006]
- 0.27 s-1 for o-aminobenzoyl-AGQRGAGQ-(2,4-dinitrophenyl-ethylene diamine) (at 30°C in 100 mM Tris-HCl buffer pH 8.5); Musca domestica [Lopes 2006]
- 0.3 s-1 for benzoyl-Arg ethyl ester (pH 8.0, 25°C, isoenzyme aT-II); Engraulis japonicus [Ahsan 2001]
- 0.3 s-1 for benzoyl-L-arginine-p-nitroanilide (at 5°C); Bos taurus [Toyota 2007]
- 0.3 s-1 for o-aminobenzoyl-AGYRGAGQ-(2,4-dinitrophenyl-ethylene diamine) (at 30°C in 100 mM Tris-HCl buffer pH 8.5); Musca domestica [Lopes 2006]
- 0.313 s-1 for GERGFFYTPKT (pH 8.0, 37°C); Bos taurus [Gardner 2013]
- 0.32 s-1 for FITC-casein (pH 7.0, 37°C); Sus scrofa [Finehout 2005]
- 0.34 s-1 for o-aminobenzoyl-AGMRGAGQ-(2,4-dinitrophenyl-ethylene diamine) (at 30°C in 100 mM Tris-HCl buffer pH 8.5); Musca domestica [Lopes 2006]
- 0.35 s-1 for FITC-casein (pH 7.8, 30°C); Sus scrofa [Finehout 2005]
- 0.355 s-1 for Nalpha-benzoyl-DL-Arg-p-nitroanilide (anionic trypsin); Gallus gallus [Guyonnet 1999]
- 0.37 s-1 for o-aminobenzoyl-AIGRGAGQ-(2,4-dinitrophenyl-ethylene diamine) (at 30°C in 100 mM Tris-HCl buffer pH 8.5); Diatraea saccharalis [Lopes 2006]
- 0.38 s-1 for o-aminobenzoyl-AGIRGAGQ-(2,4-dinitrophenyl-ethylene diamine) (at 30°C in 100 mM Tris-HCl buffer pH 8.5); Musca domestica [Lopes 2006]
- 0.4 s-1 for FITC-casein (pH 7.5, 37°C); Sus scrofa [Finehout 2005]
- 0.4 s-1 for o-aminobenzoyl-AGKRGAGQ-(2,4-dinitrophenyl-ethylene diamine) (at 30°C in 100 mM Tris-HCl buffer pH 8.5); Musca domestica [Lopes 2006]
- 0.4 s-1 for o-aminobenzoyl-AGVRGAGQ-(2,4-dinitrophenyl-ethylene diamine) (at 30°C in 100 mM Tris-HCl buffer pH 8.5); Musca domestica [Lopes 2006]
- 0.43 s-1 for FITC-casein (pH 8.6, 37°C); Sus scrofa [Finehout 2005]
- 0.43 s-1 for o-aminobenzoyl-AGFRGAGQ-(2,4-dinitrophenyl-ethylene diamine) (at 30°C in 100 mM Tris-HCl buffer pH 8.5); Musca domestica [Lopes 2006]
- 0.44 s-1 for FITC-casein (pH 7.8, 37°C); Sus scrofa [Finehout 2005]
- 0.44 s-1 for FITC-casein (pH 8.1, 37°C); Sus scrofa [Finehout 2005]
- 0.473 s-1 for Nalpha-benzoyl-DL-Arg-p-nitroanilide (cationic trypsin 1); Gallus gallus [Guyonnet 1999]
- 0.48 s-1 for FITC-casein (pH 7.8, 48°C); Sus scrofa [Finehout 2005]
- 0.48 s-1 for FITC-casein (pH 7.8, 58°C); Sus scrofa [Finehout 2005]
- 0.5 s-1 for tosyl-Gly-Pro-Lys-7-amido-4-methylcoumarin (pH 7.6, mutant enzyme T190V); Streptomyces griseus [Page 2003]
- 0.52-0.7 s-1 for tosyl-Gly-Pro-Arg-7-amido-4-methylcoumarin (pH 7.6, wild-type enzyme); Streptomyces griseus [Page 2003]
- 0.54 s-1 for o-aminobenzoyl-AAGRGAGQ-(2,4-dinitrophenyl-ethylene diamine) (at 30°C in 100 mM Tris-HCl buffer pH 8.5); Musca domestica [Lopes 2006]
- 0.56 s-1 for N-alpha-benzoyl-L-Lys-4-nitroanilide (recombinant enzyme, in 100 mM Tris-HCl, pH 8.0 at 25°C); Sus scrofa [Kiser 2009]
- 0.57 s-1 for o-aminobenzoyl-AVGRGAGQ-(2,4-dinitrophenyl-ethylene diamine) (at 30°C in 100 mM Tris-HCl buffer pH 8.5); Musca domestica [Lopes 2006]
- 0.64 s-1 for benzoyl-L-arginine-p-nitroanilide (isozyme ST-3, at 5°C); Oncorhynchus keta [Toyota 2007]
- 0.7 s-1 for acetyl-Ala-Val-(L-alpha-aminobutyryl)-Pro-Phe(p-CN)-4-nitroanilide; Bos taurus [Lesner 2001]
- 0.71 s-1 for Benzyloxycarbonyl-Lys methyl ester (gamma-trypsin); Bos taurus [Foucault 1974]
- 0.74 s-1 for o-aminobenzoyl-AGARGAGQ-(2,4-dinitrophenyl-ethylene diamine) (at 30°C in 100 mM Tris-HCl buffer pH 8.5); Musca domestica [Lopes 2006]
- 0.76 s-1 for benzoyl-L-arginine-p-nitroanilide (at 15°C); Bos taurus [Toyota 2007]
- 0.8 s-1 for N-benzoyl-DL-Arg-4-nitroanilide; Bos taurus [Zablotna 2004]
- 0.83 s-1 for benzoyl-L-arginine-p-nitroanilide (isozyme ST-2, at 5°C); Oncorhynchus keta [Toyota 2007]
- 0.83 s-1 for o-aminobenzoyl-ANGRGAGQ-(2,4-dinitrophenyl-ethylene diamine) (at 30°C in 100 mM Tris-HCl buffer pH 8.5); Musca domestica [Lopes 2006]
- 0.84 s-1 for N-alpha-benzoyl-L-arginine-p-nitroanilide (isozyme TLE I, at 37°C, pH 8.0); Euphausia pacifica [Wu 2008]
- 0.85 s-1 for enhanced green fluorescent protein-T1nb (in 10 mM Tris, 20 mM CaCl2, pH 7.4, at 37°C); Homo sapiens [Chen 2009]
- 0.9 s-1 for o-aminobenzoyl-AGGRGAGQ-(2,4-dinitrophenyl-ethylene diamine) (at 30°C in 100 mM Tris-HCl buffer pH 8.5); Diatraea saccharalis [Lopes 2006]
- 0.9 s-1 for o-aminobenzoyl-AVGRGAGQ-(2,4-dinitrophenyl-ethylene diamine) (at 30°C in 100 mM Tris-HCl buffer pH 8.5); Diatraea saccharalis [Lopes 2006]
- 0.94 s-1 for benzoyl-L-arginine-p-nitroanilide (at 25°C); Bos taurus [Toyota 2007]
- 0.95 s-1 for o-aminobenzoyl-ALGRGAGQ-(2,4-dinitrophenyl-ethylene diamine) (at 30°C in 100 mM Tris-HCl buffer pH 8.5); Diatraea saccharalis [Lopes 2006]
- 0.98 s-1 for N-alpha-benzoyl-L-arginine-p-nitroanilide (isozyme TLE II, at 37°C, pH 8.0); Euphausia pacifica [Wu 2008]
- 1 s-1 for Nalpha-benzoyl-DL-Arg-p-nitroanilide (cationic trypsin 2); Gallus gallus [Guyonnet 1999]
- 1.04 s-1 for N-alpha-benzoyl-L-Lys-4-nitroanilide (recombinant enzyme, in 100 mM Tris-HCl, pH 8.0 at 25°C); Saccharopolyspora erythraea [Kiser 2009]
- 1.06 s-1 for benzoyl-L-arginine-p-nitroanilide (isozyme ST-1, at 5°C); Oncorhynchus keta [Toyota 2007]
- 1.1 s-1 for M-diarginyl insulin (pH 8.0, 37°C); Bos taurus [Gardner 2013]
- 1.13 s-1 for benzoyl-Arg-p-nitroanilide (at 25°C); Bos taurus [Asgeirsson 2006]
- 1.2 s-1 for o-aminobenzoyl-AAGRGAGQ-(2,4-dinitrophenyl-ethylene diamine) (at 30°C in 100 mM Tris-HCl buffer pH 8.5); Diatraea saccharalis [Lopes 2006]
- 1.2 s-1 for o-aminobenzoyl-AFGRGAGQ-(2,4-dinitrophenyl-ethylene diamine) (at 30°C in 100 mM Tris-HCl buffer pH 8.5); Diatraea saccharalis [Lopes 2006]
- 1.21 s-1 for Nalpha-benzoyl-DL-arginine-4-nitroanilide (isozyme trypsin B, pH 9.0, 25°C); Sardinella aurita [Ben Khaled 2011]
- 1.27 s-1 for benzoyl-L-arginine-p-nitroanilide (isozyme ST-3, at 15°C); Oncorhynchus keta [Toyota 2007]
- 1.33 s-1 for benzoyl-DL-Arg-p-nitroanilide (in 10 mM Tris, 20 mM CaCl2, pH 7.4, at 37°C); Homo sapiens [Chen 2009]
- 1.34 s-1 for N-benzoyl-DL-arginine 4-nitroanilide (pH 8.0, 25°C); Gadus morhua [Stefansson 2010]
- 1.4 s-1 for acetyl-Ala-Val-(L-alpha-aminobutyryl)-Pro-Arg(NO2)-4-nitroanilide; Bos taurus [Lesner 2001]
- 1.4 s-1 for o-aminobenzoyl-AGERGAGQ-(2,4-dinitrophenyl-ethylene diamine) (at 30°C in 100 mM Tris-HCl buffer pH 8.5); Diatraea saccharalis [Lopes 2006]
- 1.4 s-1 for o-aminobenzoyl-AGGKGAGQ-(2,4-dinitrophenyl-ethylene diamine) (at 30°C in 100 mM Tris-HCl buffer pH 8.5); Diatraea saccharalis [Lopes 2006]
- 1.4 s-1 for o-aminobenzoyl-AQGRGAGQ-(2,4-dinitrophenyl-ethylene diamine) (at 30°C in 100 mM Tris-HCl buffer pH 8.5); Diatraea saccharalis [Lopes 2006]
- 1.41 s-1 for tert-butoxycarbonyl-L-Gln-L-Ala-L-Arg-7-amido-4-methylcoumarin (in 10 mM Tris, 20 mM CaCl2, pH 7.4, at 37°C); Homo sapiens [Chen 2009]
- 1.46 s-1 for benzoyl-DL-Arg-4-nitroanilide (pH 8.0, 25°C); Pterygoplichthys disjunctivus [Villalba-Villalba 2013]
- 1.56 s-1 for N-benzoyl-DL-arginine 4-nitroanilide (pH 9.0, 25°C); Boops boops [Barkia 2009]
- 1.7 s-1 for o-aminobenzoyl-AGGKGAGQ-(2,4-dinitrophenyl-ethylene diamine) (at 30°C in 100 mM Tris-HCl buffer pH 8.5); Musca domestica [Lopes 2006]
- 1.7 s-1 for tosyl-Arg methyl ester (gamma-trypsin); Bos taurus [Foucault 1974]
- 1.9 s-1 for o-aminobenzoyl-AMGRGAGQ-(2,4-dinitrophenyl-ethylene diamine) (at 30°C in 100 mM Tris-HCl buffer pH 8.5); Diatraea saccharalis [Lopes 2006]
- 1.94 s-1 for benzoyl-Arg 4-nitroanilide (pH 8.0, 25°C, isoenzyme aT-I); Engraulis japonicus [Ahsan 2001]
- 10.5 s-1 for N-alpha-benzoyl-L-Arg ethyl ester (enzyme with O-carboxymethyl-poly-beta-cyclodextrin attached to surface, pH 8.0, 25°C); Bos taurus [Villalonga 2005]
- 10.65 s-1 for Abz-RYFK-EDDnp (pH 8.0, 25°C); Colossoma macropomum [Marcuschi 2010]
- 105 s-1 for Tos-L-Arg-OMe (isozyme ST-2, at 15°C); Oncorhynchus keta [Toyota 2007]
- 109 s-1 for Tos-L-Arg-OMe (at 25°C); Bos taurus [Toyota 2007]
- 11 s-1 for o-aminobenzoyl-AGYRGAGQ-(2,4-dinitrophenyl-ethylene diamine) (at 30°C in 100 mM Tris-HCl buffer pH 8.5); Diatraea saccharalis [Lopes 2006]
- 11.65 s-1 for human M-proinsulin (pH 8.0, 37°C); Bos taurus [Gardner 2013]
- 110 s-1 for N-carbobenzyloxy-Gly-Pro-Arg-p-nitroanilide (mutant enzyme R193G, in 50 mM Tricine, 10 mM CaCl2, pH 8.0 at 20°C); Homo sapiens [Toth 2007]
- 112 s-1 for alpha-N-benzyloxycarbonyl-Lys-thiobenzyl ester (wild-type enzyme); Rattus norvegicus [Willett 1995]
- 112 s-1 for alpha-N-p-tosyl-L-arginine methyl ester (pH 8.5, 60°C); Lutjanus vitta [Khantaphant 2010]
- 117000 s-1 for 2-aminobenzoyl-AGKRGAGQ-(2,4-dinitrophenyl-ethylene diamine) (pH 8.5, 30°C); Periplaneta americana [Marana 2002]
- 12 s-1 for o-aminobenzoyl-AGIRGAGQ-(2,4-dinitrophenyl-ethylene diamine) (at 30°C in 100 mM Tris-HCl buffer pH 8.5); Diatraea saccharalis [Lopes 2006]
- 12.19 s-1 for benzyloxycarbonyl-L-leucyl-L-lysyl-L-arginine-4-methylcoumaryl-7-amide (pH 8.0, 37°C, trypsin B); Lateolabrax japonicus [Cai 2011]
- 12.3 s-1 for Benzyloxycarbonyl-Lys-thiobenzyl ester (mutant D189H); Rattus norvegicus [Willett 1995]
- 12.3 s-1 for N-alpha-benzoyl-L-Arg ethyl ester (wild-type, pH 8.0, 25°C); Bos taurus [Villalonga 2005]
- 12.64 s-1 for Abz-QRFK-EDDnp (pH 8.0, 25°C); Colossoma macropomum [Marcuschi 2010]
- 121.2 s-1 for succinyl-Ala-Ala-Pro-Lys-7-amido-4-methylcoumarin (pH 8.0, 37°C, wild-type enzyme); Rattus norvegicus [Pal 2004]
- 123000 s-1 for 2-aminobenzoyl-AGGRDAGQ-(2,4-dinitrophenyl-ethylene diamine) (pH 8.5, 30°C); Periplaneta americana [Marana 2002]
- 124 s-1 for factor Xa (wild-type, pH 8.0, 25°C); Streptomyces griseus [Page 2006]
- 124 s-1 for N-carbobenzyloxy-Gly-Pro-Arg-p-nitroanilide (mutant enzyme R193A, in 50 mM Tricine, 10 mM CaCl2, pH 8.0 at 20°C); Homo sapiens [Toth 2007]
- 13.31 s-1 for Abz-RQFK-EDDnp (pH 8.0, 25°C); Colossoma macropomum [Marcuschi 2010]
- 130000 s-1 for 2-aminobenzoyl-AGLRGAGQ-(2,4-dinitrophenyl-ethylene diamine) (pH 8.5, 30°C); Periplaneta americana [Marana 2002]
- 133 s-1 for N-carbobenzyloxy-Gly-Pro-Arg-p-nitroanilide (mutant enzyme R193Y, in 50 mM Tricine, 10 mM CaCl2, pH 8.0 at 20°C); Homo sapiens [Toth 2007]
- 13300 s-1 for 2-aminobenzoyl-AEGRGAGQ-(2,4-dinitrophenyl-ethylene diamine) (pH 8.5, 30°C); Periplaneta americana [Marana 2002]
- 133000 s-1 for 2-aminobenzoyl-AGGREAGQ-(2,4-dinitrophenyl-ethylene diamine) (pH 8.5, 30°C); Periplaneta americana [Marana 2002]
- 133000 s-1 for 2-aminobenzoyl-AGGRIAGQ-(2,4-dinitrophenyl-ethylene diamine) (pH 8.5, 30°C); Periplaneta americana [Marana 2002]
- 133000 s-1 for 2-aminobenzoyl-AGGRVAGQ-(2,4-dinitrophenyl-ethylene diamine) (pH 8.5, 30°C); Periplaneta americana [Marana 2002]
- 138000 s-1 for 2-aminobenzoyl-AGGRLAGQ-(2,4-dinitrophenyl-ethylene diamine) (pH 8.5, 30°C); Periplaneta americana [Marana 2002]
- 139 s-1 for Tos-L-Arg-OMe (at 35°C); Bos taurus [Toyota 2007]
- 14 s-1 for o-aminobenzoyl-AGHRGAGQ-(2,4-dinitrophenyl-ethylene diamine) (at 30°C in 100 mM Tris-HCl buffer pH 8.5); Diatraea saccharalis [Lopes 2006]
- 14 s-1 for o-aminobenzoyl-AGSRGAGQ-(2,4-dinitrophenyl-ethylene diamine) (at 30°C in 100 mM Tris-HCl buffer pH 8.5); Diatraea saccharalis [Lopes 2006]

References:
[Tanizawa 1987] Tanizawa, K.; Kanaoka, Y.; Lawson, W.B. Inverse substrates trypsin and trypsin-like enzymes (1987), Acc. Chem. Res., 20, 337-343.
[Compton 1986] Compton, P.D.; Coll, R.J.; Fink, A.L. Effects of methanol cryosolvents on the structural and catalytic properties of bovine trypsin (1986), J. Biol. Chem., 261, 1248-1252.
[Guyonnet 1999] Guyonnet, V.; Tluscik, F.; Long, P.L.; Polanowski, A.; Travis, J. Purification and partial characterization of the pancreatic proteolytic enzymes trypsin, chymotrypsin and elastase from the chicken (1999), J. Chromatogr., 852, 217-225.
[Ohlsson 1973] Ohlsson, K.; Tegner, H. Anionic and cationic dog trypsin. Isolation and partial characterization (1973), Biochim. Biophys. Acta, 317, 328-337.
[Wang 1997] Wang, E.C.W.; Hung, S.H.; Cahoon, M.; Hedstrom, L. The role of the Cys191-Cys220 disulfide bond in trypsin: new targets for engineering substrate specificity (1997), Protein Eng., 10, 405-411.
[Willett 1995] Willett, W.S.; Gillmor, S.A.; Perona, J.J.; Flettrick, R.J.; Craik, C.S. Engineered metal regulation of trypsin specificity (1995), Biochemistry, 34, 2172-2180.
[Chobert 1998] Chobert, J.M.; Briant, L.; Leonil, J.; Molle, D.; Haertle, T. Engineering of trypsin and its impact on beta-casein processing (1998), Nahrung, 42, 135-138.
[Foucault 1974] Foucault, G.; Seydoux, F.; Yon, J. Comparative kinetic properties of alpha, beta and psi form of trypsin (1974), Eur. J. Biochem., 47, 295-302.
[Kleine 1976] Kleine, R.; Spangenberg, P.; Flemming, C. Herstellung and einige Eigenschaften von immobilisiertem Trypsin des Flusskrebses Cambarus affinis say (1976), Hoppe-Seyler's Z. Physiol. Chem., 357, 629-639.
[Pal 2004] Pal, G.; Patthy, A.; Antal, J.; Graf, L. Mutant rat trypsin selectively cleaves tyrosyl peptide bonds (2004), Anal. Biochem., 326, 190-199.
[Lesner 2001] Lesner, A.; Kupryszewski, G.; Rolka, K. Chromogenic substrates of bovine beta-trypsin: the influence of an amino acid residue in P1 position on their interaction with the enzyme (2001), Biochem. Biophys. Res. Commun., 285, 1350-1353.
[Marana 2002] Marana, S.R.; Lopes, A.R.; Juliano, L.; Juliano, M.A.; Ferreira, C.; Terra, W.R. Subsites of trypsin active site favor catalysis or substrate binding (2002), Biochem. Biophys. Res. Commun., 290, 494-497.
[Mitsudo 2003] Mitsudo, K.; Jayakumar, A.; Henderson, Y.; Frederick, M.J.; Kang, Y.; Wang, M.; El-Naggar, A.K.; Clayman, G.L. Inhibition of serine proteinases plasmin, trypsin, subtilisin A, cathepsin G, and elastase by LEKTI: a kinetic analysis (2003), Biochemistry, 42, 3874-3881.
[Page 2003] Page, M.J.; Wong, S.L.; Hewitt, J.; Strynadka, N.C.; MacGillivray, R.T. Engineering the primary substrate specificity of Streptomyces griseus trypsin (2003), Biochemistry, 42, 9060-9066.
[Woodard 2003] Woodard, S.L.; Mayor, J.M.; Bailey, M.R.; Barker, D.K.; Love, R.T.; Lane, J.R.; Delaney, D.E.; McComas-Wagner, J.M.; Mallubhotla, H.D.; Hood, E.E.; Dangott, L.J.; Tichy, S.E.; Howard, J.A. Maize (Zea mays)-derived bovine trypsin: characterization of the first large-scale, commercial protein product from transgenic plants (2003), Biotechnol. Appl. Biochem., 38, 123-130.
[Ahsan 2001] Ahsan, M.N.; Watabe, S. Kinetic and structural properties of two isoforms of trypsin isolated from the viscera of Japanese anchovy, Engraulis japonicus (2001), J. Protein Chem., 20, 49-58.
[Zablotna 2004] Zablotna, E.; Dysasz, H.; Lesner, A.; Jaskiewicz, A.; Kazmierczak, K.; Miecznikowska, H.; Rolka, K. A simple method for selection of trypsin chromogenic substrates using combinatorial chemistry approach (2004), Biochem. Biophys. Res. Commun., 319, 185-188.
[Page 2006] Page, M.J.; Bleackley, M.R.; Wong, S.; MacGillivray, R.T.; Di Cera, E. Conversion of trypsin into a Na(+)-activated enzyme (2006), Biochemistry, 45, 2987-2993.
[Villalonga 2005] Villalonga, M.L.; Reyes, G.; Fragoso, A.; Cao, R.; Fernandez, L.; Villalonga, R. Chemical glycosidation of trypsin with O-carboxymethyl-poly-beta-cyclodextrin: catalytic and stability properties (2005), Biotechnol. Appl. Biochem., 41, 217-223.
[Klomklao 2006a] Klomklao, S.; Benjakul, S.; Visessanguan, W.; Kishimura, H.; Simpson, B.K. Purification and characterization of trypsin from the spleen of Tongol tuna (Thunnus tonggol) (2006), J. Agric. Food Chem., 54, 5617-5622.
[Finehout 2005] Finehout, E.J.; Cantor, J.R.; Lee, K.H. Kinetic characterization of sequencing grade modified trypsin (2005), Proteomics, 5, 2319-2321.
[Gombos 2008] Gombos, L.; Kardos, J.; Patthy, A.; Medveczky, P.; Szilagyi, L.; Malnasi-Csizmadia, A.; Graf, L. Probing conformational plasticity of the activation domain of trypsin: the role of glycine hinges (2008), Biochemistry, 47, 1675-1684.
[Toyota 2007] Toyota, E.; Iyaguchi, D.; Sekizaki, H.; Itoh, K.; Tanizawa, K. Kinetic properties of three isoforms of trypsin isolated from the pyloric caeca of chum salmon (Oncorhynchus keta) (2007), Biol. Pharm. Bull., 30, 1648-1652.
[Wu 2008] Wu, Z.; Jiang, G.; Xiang, P.; Yang, D.; Wang, N. Purification and characterization of trypsin-like enzymes from North Pacific krill (Euphausia pacifica) (2008), Biotechnol. Lett., 30, 67-72.
[Klomklao 2006b] Klomklao, S.; Benjakul, S.; Visessanguan, W.; Kishimura, H.; Simpson, B.K.; Saeki, H. Trypsins from yellowfin tuna (Thunnus albacores) spleen: purification and characterization (2006), Comp. Biochem. Physiol. B Biochem. Mol. Biol., 144, 47-56.
[Asgeirsson 2006] Asgeirsson, B.; Cekan, P. Microscopic rate-constants for substrate binding and acylation in cold-adaptation of trypsin I from Atlantic cod (2006), FEBS Lett., 580, 4639-4644.
[Lopes 2006] Lopes, A.R.; Juliano, M.A.; Marana, S.R.; Juliano, L.; Terra, W.R. Substrate specificity of insect trypsins and the role of their subsites in catalysis (2006), Insect Biochem. Mol. Biol., 36, 130-140.
[Treetharnmathurot 2008] Treetharnmathurot, B.; Ovartlarnporn, C.; Wungsintaweekul, J.; Duncan, R.; Wiwattanapatapee, R. Effect of PEG molecular weight and linking chemistry on the biological activity and thermal stability of PEGylated trypsin (2008), Int. J. Pharm., 357, 252-259.
[Takekawa 2006] Takekawa, H.; Ina, C.; Sato, R.; Toma, K.; Ogawa, H. Novel carbohydrate-binding activity of pancreatic trypsins to N-linked glycans of glycoproteins (2006), J. Biol. Chem., 281, 8528-8538.
[Toth 2007] Toth, J.; Simon, Z.; Medveczky, P.; Gombos, L.; Jelinek, B.; Szilagyi, L.; Graf, L.; Malnasi-Csizmadia, A. Site directed mutagenesis at position 193 of human trypsin 4 alters the rate of conformational change during activation: role of local internal viscosity in protein dynamics (2007), Proteins, 67, 1119-1127.
[Chen 2009] Chen, N.; Zou, J.; Wang, S.; Ye, Y.; Huang, Y.; Gadda, G.; Yang, J.J. Designing protease sensors for real-time imaging of trypsin activation in pancreatic cancer cells (2009), Biochemistry, 48, 3519-3526.
[Kiser 2009] Kiser, J.Z.; Post, M.; Wang, B.; Miyagi, M. Streptomyces erythraeus trypsin for proteomics applications (2009), J. Proteome Res., 8, 1810-1817.
[Marcuschi 2010] Marcuschi, M.; Esposito, T.S.; Machado, M.F.; Hirata, I.Y.; Machado, M.F.; Silva, M.V.; Carvalho, L.B.; Oliveira, V.; Bezerra, R.S. Purification, characterization and substrate specificity of a trypsin from the Amazonian fish tambaqui (Colossoma macropomum) (2010), Biochem. Biophys. Res. Commun., 396, 667-673.
[Stefansson 2010] Stefansson, B.; Helgadottir, L.; Olafsdottir, S.; Gudmundsdottir, A.; Bjarnason, J.B. Characterization of cold-adapted Atlantic cod (Gadus morhua) trypsin I--kinetic parameters, autolysis and thermal stability (2010), Comp. Biochem. Physiol. B, 155, 186-194.
[Barkia 2009] Barkia, A.; Bougatef, A.; Nasri, R.; Fetoui, E.; Balti, R.; Nasri, M. Trypsin from the viscera of Bogue (Boops boops): isolation and characterisation (2009), Fish Physiol. Biochem., 36, 893-902.
[Khantaphant 2010] Khantaphant, S.; Benjakul, S. Purification and characterization of trypsin from the pyloric caeca of brownstripe red snapper (Lutjanus vitta) (2010), Food Chem., 120, 658-664.
[Bougatef 2010] Bougatef, A.; Balti, R.; Nasri, R.; Jellouli, K.; Souissi, N.; Nasri, M. Biochemical properties of anionic trypsin acting at high concentration of NaCl purified from the intestine of a carnivorous fish: smooth hound (Mustelus mustelus) (2010), J. Agric. Food Chem., 58, 5763-5769.
[Cai 2011] Cai, Q.F.; Jiang, Y.K.; Zhou, L.G.; Sun, L.C.; Liu, G.M.; Osatomi, K.; Cao, M.J. Biochemical characterization of trypsins from the hepatopancreas of Japanese sea bass (Lateolabrax japonicus) (2011), Comp. Biochem. Physiol. B, 159, 183-189.
[Ben Khaled 2011] Ben Khaled, H.; Jellouli, K.; Souissi, N.; Ghorbel, S.; Barkia, A.; Nasri, M. Purification and characterization of three trypsin isoforms from viscera of sardinelle (Sardinella aurita) (2011), Fish Physiol. Biochem., 37, 123-133.
[Gardner 2013] Gardner, Q.A.; Younas, H.; Akhtar, M. Studies on the regioselectivity and kinetics of the action of trypsin on proinsulin and its derivatives using mass spectrometry (2013), Biochim. Biophys. Acta, 1834, 182-190.
[Villalba-Villalba 2013] Villalba-Villalba, A.G.; Ramirez-Suarez, J.C.; Valenzuela-Soto, E.M.; Sanchez, G.G.; Ruiz, G.C.; Pacheco-Aguilar, R. Trypsin from viscera of vermiculated sailfin catfish, Pterygoplichthys disjunctivus, Weber, 1991: its purification and characterization (2013), Food Chem., 141, 940-945.